# ABO, ABO blood group (transferase A, alpha 1-3-N-acetylgalactosaminyltransferase; transferase B, alpha 1-3-galactosyltransferase) (Homo sapiens)

Lipid-related gene in the LIPID MAPS Proteome Database (LMP006775). Gene ID 28. UniProt P16442.

Synonyms: A3GALNT; A3GALT1; GTB; NAGAT
Alternate names: histo-blood group ABO system transferase; ABO weak transfer; ABO A3 transferase; ABO glycosyltransferase; histo-blood group A transferase; histo-blood group B transferase; histo-blood group A2 transferase; B(A) alpha-1,3-galactosyltransferase; fucosylglycoprotein 3-alpha-galactosyltransferase; fucosylglycoprotein alpha-N-acetylgalactosaminyltransferase; glycoprotein-fucosylgalactoside alpha-galactosyltransferase; glycoprotein-fucosylgalactoside alpha-N-acetylgalactosaminyltransferase
Map Location: 9q34.2
EC Number: 2.4.1.40
Summary: This gene encodes proteins related to the first discovered blood group system, ABO. Which allele is present in an individual determines the blood group. The 'O' blood group is caused by a deletion of guanine-258 near the N-terminus of the protein which results in a frameshift and translation of an almost entirely different protein. Individuals with the A, B, and AB alleles express glycosyltransferase activities that convert the H antigen into the A or B antigen. Other minor alleles have been found for this gene. [provided by RefSeq, Jul 2008]
Catalytic Activity: UDP-alpha-D-galactose + alpha-L-fucosyl- (1->2)-D-galactosyl-R = UDP + alpha-D-galactosyl-(1->3)-(alpha-L- fucosyl-(1->2))-D-galactosyl-R.
Catalytic Activity: UDP-N-acetyl-alpha-beta-D-galactosamine + glycoprotein-alpha-L-fucosyl-(1->2)-D-galactose = UDP + glycoprotein-N-acetyl-alpha-D-galactosaminyl-(1->3)-(alpha-L- fucosyl-(1->2))-beta-D-galactose.
Cofactor: Name=Mn(2+); Xref=ChEBI
Function: This protein is the basis of the ABO blood group system. The histo-blood group ABO involves three carbohydrate antigens: A, B, and H. A, B, and AB individuals express a glycosyltransferase activity that converts the H antigen to the A antigen (by addition of UDP-GalNAc) or to the B antigen (by addition of UDP-Gal), whereas O individuals lack such activity.
Pathway: Protein modification; protein glycosylation.
Ptm: The soluble form derives from the membrane form by proteolytic processing.
Similarity: Belongs to the glycosyltransferase 6 family.
Subcellular Location: Golgi apparatus, Golgi stack membrane; Single-pass type II membrane protein. Secreted. Note=Membrane- bound form in trans cisternae of Golgi. Secreted into the body fluid.
KEGG pathways: Glycosphingolipid biosynthesis - lacto and neolacto series; Metabolic pathways
GO function: fucosylgalactoside 3-alpha-galactosyltransferase activity (IEA); glycoprotein-fucosylgalactoside alpha-N-acetylgalactosaminyltransferase activity (IEA); metal ion binding (IEA)
GO process: protein glycosylation (IEA)
GO component: extracellular region (IEA); Golgi apparatus (IEA); integral component of membrane (IEA)
Domains: Glycosyl transferase, family 6; Nucleotide-diphospho-sugar transferases